WP4518 (SBML model, repository BiGCAT-UM/imd-pathway-curation)
Converted automatically from a diagram. The converter did not recognize some arrows, so a reaction below may stand for an inhibition or another kind of link.

Publication: PMID 9783642403361

This pathway shows diseases related to the biosynthesis and degradation of glutathione. Diseases resulting from an enzyme deficiency are highlighted in pink. The four genetic defects, causing the diseases, are all inherited as autosomal recessive traits. All patients with gamma-glutamylcysteine synthetase deficiency are diagnosed with hemolytic anemia. Glutathione synthetase deficiency is classified in mild, moderate and severe. Patient diagnosed with mild glutathione synthetase deficiency suffer from hemolytic anemia only, while patient with the moderate and severe form show neurological symptoms, metabolic acidosis and bacterial infections as well. This pathway was inspired by Chapter 42 of the book of Blau (ISBN 3642403360 (978-3642403361)).
[ARROW:f102c] Invalid interaction type "ARROW" as an output from reaction. [ARROW:bb2cb] Invalid interaction type "ARROW" as an output from reaction. [ARROW:c5646] Invalid interaction type "ARROW" as an output from reaction. [ARROW:d50fa] Invalid interaction type "ARROW" as an output from reaction. [ARROW:ab0fc] Invalid interaction type "ARROW" as an output from reaction. [Label:bbd4c] Label cannot be part of reaction. Tranforming to Unknown [Label:e6f2e] Label cannot be part of reaction. Tranforming to Unknown [Label:ee582] Label cannot be part of reaction. Tranforming to Unknown [Label:f1e9b] Label cannot be part of reaction. Tranforming to Unknown [Label:c62f9] Label cannot be part of reaction. Tranforming to Unknown [-:-] Miriam data (PUBMED: 18515354) for c0799 already exists. Ignoring... [BiopaxReference:bdd] Biopax publication doesn't exist. [BiopaxReference:bdd] Biopax publication doesn't exist. [BiopaxReference:bdd] Biopax publication doesn't exist. [BiopaxReference:d5c] Biopax publication doesn't exist. [BiopaxReference:d5c] Biopax publication doesn't exist. [BiopaxReference:d5c] Biopax publication doesn't exist. [BiopaxReference:d5c] Biopax publication doesn't exist. [BiopaxReference:f7a] Biopax publication doesn't exist. [BiopaxReference:f7a] Biopax publication doesn't exist. [BiopaxReference:cc7] Biopax publication doesn't exist. [BiopaxReference:cc7] Biopax publication doesn't exist.

Compartments: Metabolite (size 1); default (size 1)

Species
- Glutamate: symbol species_0; in default; initial 0; CHEBI:14321
- Gamma-Glutamylcysteine: symbol species_1; in default; initial 0; CHEBI:17515
- Amino Acid: symbol species_2; in default; initial 0; CHEBI:33704
- 5-Oxoproline: symbol species_3; in default; initial 0; CHEBI:16010
- Glutathione 
Synthetase 
Deficiency: symbol species_4; in default; initial 0; OMIM:266130
- Dipeptidase: symbol species_5; in default; initial 0; UniProt P16444 DPEP1. DPEP1
- GSS: symbol species_6; in default; initial 0; UniProt P48637 GSS
- 5-Oxoprolinase: symbol species_7; in default; initial 0; UniProt O14841 OPLAH
- ATP: symbol species_8; in default; initial 0; CHEBI:15422
- Leukotriene: symbol species_9; in default; initial 0
- ADP: symbol species_10; in default; initial 0; CHEBI:16761
- GCLC: symbol species_11; in default; initial 0; UniProt P48506 GCLC
- Cysteine: symbol species_12; in default; initial 0; CHEBI:15356
- Glutathionuria: symbol species_13; in default; initial 0; OMIM:231950
- Gamma-Glutamylcysteine 
Synthetase Deficiency: symbol species_14; in default; initial 0; OMIM:230450
- Oxoprolinuria: symbol species_15; in default; initial 0; OMIM:260005
- Cysteinylglycinase 
deficiency : symbol species_16; in default; initial 0; OMIM:179780. No OMIM for the disease only for the gene DPEP1 (OMIM: 179780). ICIMD nosology nr.: 2.1.09.01, code: IEM1508.
- L-Gamma-Glutamyl Amino Acid: symbol species_17; in default; initial 0; CHEBI:15857
- GGT1: symbol species_18; in default; initial 0; UniProt P19440 GGT1
- Glutathione: symbol species_19; in default; initial 0; CHEBI:16856
- Cysteinylglycine: symbol species_20; in default; initial 0; CHEBI:4047
- Glycine: symbol species_21; in default; initial 0; CHEBI:15428
- GGCT: symbol species_22; in default; initial 0; UniProt O75223 GGCT

Reactions
1. a00f0 (catalysis): Dipeptidase => Leukotriene
2. a21ab (biochemical reaction): Glutathione + Amino Acid => L-Gamma-Glutamyl Amino Acid + Glutathionuria
   catalyst: GGT1
   rhea 23905, PMID 16618936
3. c6654 (biochemical reaction): Glutamate + ATP + Cysteine => Gamma-Glutamylcysteine + Gamma-Glutamylcysteine 
Synthetase Deficiency + ADP
   catalyst: GCLC
   rhea 13286
4. d1b74 (biochemical reaction): Glutathione => Cysteinylglycine + Glutamate
   rhea 28808, PMID 8099811
5. fbc3e (biochemical reaction): Cysteinylglycine => Cysteine + Cysteinylglycinase 
deficiency  + Glycine
   catalyst: Dipeptidase
   rhea 60521
6. f3e08 (biochemical reaction): Gamma-Glutamylcysteine + Glycine + ATP => Glutathione + Glutathione 
Synthetase 
Deficiency + ADP
   catalyst: GSS
   rhea 13558, PMID 8810901
7. c0799 (biochemical reaction): L-Gamma-Glutamyl Amino Acid => 5-Oxoproline + Amino Acid
   catalyst: GGCT
   rhea 20506, PMID 18515354
8. fc0e0 (catalysis): GGT1 => Leukotriene
9. dc7ef (biochemical reaction): 5-Oxoproline + ATP => Glutamate + ADP + Oxoprolinuria
   catalyst: 5-Oxoprolinase
   rhea 10349, PMID 5289242